A KEGG ortholog group

The ortholog described above: small nucleolar RNA SNORD91
KEGG ortholog K27113
Symbol: SNORD91

[Genes in model organisms]
- Homo sapiens (human): SNORD91A, SNORD91B
- Mus musculus (house mouse): Snord91a
- Rattus norvegicus (rat): 120095461, 120095462
